Organism: Homo sapiens
Category: Metabolite Pathway / Drug Action

Summary
Nabumetone (also named Relafen and Relifex) is a nonsteroidal anti-inflammatory drug (NSAID). It can be used to relieve pain (analgesic) and reduce fever (antipyretic). Nabumetone can block prostaglandin synthesis by the action of inhibition of prostaglandin G/H synthase 1 and 2. Prostaglandin G/H synthase 1 and 2 catalyze the arachidonic acid to prostaglandin G2, and also catalyze prostaglandin G2 to prostaglandin H2 in the metabolism pathway. Since prostaglandin is the messenger molecules in the process of inflammation; hence, inhibition of prostaglandin synthesis can reduce the pain, fever and inflammation.

Steps
1. PC(14:0/20:4(5Z,8Z,11Z,14Z)) + Water <=> LysoPC(14:0/0:0) + Arachidonic acid; enzyme: Cytosolic phospholipase A2 beta (PLA2G4B); EC 3.1.1.4; in Cytoplasm
2. Arachidonic acid + Oxygen + NADPH => Water + NADP + 20-Hydroxyeicosatetraenoic acid; enzyme: Leukotriene-B(4) omega-hydroxylase 2 (CYP4F3); in Endoplasmic Reticulum
3. Oxygen + Arachidonic acid => 12(S)-HPETE; enzyme: Arachidonate 12-lipoxygenase, 12S-type (ALOX12); in Cytoplasm
4. 12(S)-HPETE => 12(S)-HETE; spontaneous; in Endoplasmic Reticulum
5. 12(S)-HPETE => 12-KETE; spontaneous; in Endoplasmic Reticulum
6. Oxygen + Arachidonic acid => 15(S)-HPETE; enzyme: Arachidonate 15-lipoxygenase (ALOX15); in Cytoplasm
7. 15(S)-HPETE => 5,6-Epoxytetraene; spontaneous; in Endoplasmic Reticulum
8. 5,6-Epoxytetraene => Leukotriene A4; spontaneous; in Endoplasmic Reticulum
9. Water + Leukotriene A4 => Leukotriene B4; enzyme: Leukotriene A-4 hydrolase (LTA4H); EC 3.3.2.6; in Cytoplasm
10. Oxygen + NADPH + Leukotriene B4 => Water + 20-Hydroxy-leukotriene B4 + NADP; enzyme: Leukotriene-B(4) omega-hydroxylase 1 (CYP4F2); in Endoplasmic Reticulum Membrane
11. 20-Hydroxy-leukotriene B4 => 20-Carboxy-leukotriene B4; spontaneous; in Endoplasmic Reticulum
12. Leukotriene B4 => 12-Keto-leukotriene B4; spontaneous; in Endoplasmic Reticulum Membrane
13. Leukotriene A4 + Glutathione => Leukotriene C4; enzyme: Leukotriene C4 synthase (LTC4S); EC 4.4.1.20; in Endoplasmic Reticulum Membrane
14. Water + Leukotriene C4 => Leukotriene D4 + L-Glutamic acid; enzyme: Gamma-glutamyltranspeptidase 1 (GGT1); in Cytoplasm
15. 15(S)-HPETE + 2 Glutathione => Water + Oxidized glutathione + 15(S)-HETE; enzyme: Glutathione peroxidase 1 (GPX1); EC 1.11.1.9; in Cytoplasm
16. 15(S)-HPETE + Oxygen => Water + 15H-11,12-EETA; enzyme: Cytochrome P450 2C8 (CYP2C8); EC 1.14.14.1; in Endoplasmic Reticulum Membrane
17. Oxygen + 15H-11,12-EETA => Water + 11,12,15-THETA; enzyme: Cytochrome P450 2C8 (CYP2C8); EC 1.14.14.1; in Endoplasmic Reticulum Membrane
18. 15(S)-HPETE + Oxygen => Water + 11H-14,15-EETA; enzyme: Cytochrome P450 2C8 (CYP2C8); EC 1.14.14.1; in Endoplasmic Reticulum Membrane
19. Oxygen + 11H-14,15-EETA => Water + 11,14,15-THETA; enzyme: Cytochrome P450 2C8 (CYP2C8); EC 1.14.14.1; in Endoplasmic Reticulum Membrane
20. Oxygen + Arachidonic acid => 8(S)-HPETE; enzyme: Arachidonate 15-lipoxygenase B (ALOX15B); in Cytoplasm
21. 8(S)-HPETE => 8-HETE; spontaneous; in Endoplasmic Reticulum
22. Arachidonic acid + Oxygen => Water + 20-Hydroxyeicosatetraenoic acid; enzyme: Cytochrome P450 4F8 (CYP4F8) in Endoplasmic Reticulum, Cytochrome P450 2U1 (CYP2U1), Cytochrome P450 4A11 (CYP4A11); EC 1.14.15.3; in Endoplasmic Reticulum Membrane
23. Arachidonic acid => 8-Isoprostane; spontaneous; in Endoplasmic Reticulum
24. 8-Isoprostane => 2,3-Dinor-8iso prostaglandin F1α; spontaneous; in Endoplasmic Reticulum
25. 8-Isoprostane => 2,3-Dinor-8iso prostaglandin F2α; spontaneous; in Endoplasmic Reticulum
26. Oxygen + Arachidonic acid => Water + 5,6-Epoxy-8,11,14-eicosatrienoic acid; enzyme: Cytochrome P450 2B6 (CYP2B6); EC 1.14.13.-; in Endoplasmic Reticulum Membrane
27. Water + 5,6-Epoxy-8,11,14-eicosatrienoic acid => 5,6-DHET; enzyme: Epoxide hydratase 2 (EPHX2); in Cytoplasm
28. Oxygen + Arachidonic acid => Water + 8,9-Epoxyeicosatrienoic acid; enzyme: Cytochrome P450 2B6 (CYP2B6); EC 1.14.13.-; in Endoplasmic Reticulum Membrane
29. Water + 8,9-Epoxyeicosatrienoic acid => 8,9-DiHETrE; enzyme: Epoxide hydratase 2 (EPHX2); in Cytoplasm
30. Oxygen + Arachidonic acid => Water + 5-HPETE; enzyme: Arachidonate 5-lipoxygenase (ALOX5); EC 1.13.11.34; in Cytoplasm
31. 5-HPETE + 2 Glutathione => 5-HETE + Water + Oxidized glutathione; enzyme: Glutathione peroxidase 1 (GPX1); EC 1.11.1.9; in Cytoplasm
32. 5-HETE => 5-KETE; spontaneous; in Endoplasmic Reticulum
33. Oxygen + 5-HPETE => Water + Leukotriene A4; enzyme: Arachidonate 5-lipoxygenase (ALOX5); EC 1.13.11.34; in Cytoplasm
34. Oxygen + Arachidonic acid => 19(S)-HETE + Water; enzyme: Cytochrome P450 2U1 (CYP2U1), Cytochrome P450 2J2 (CYP2J2), Cytochrome P450 2E1 (CYP2E1); in Endoplasmic Reticulum Membrane
35. Oxygen + Arachidonic acid => 12(R)-HPETE; enzyme: Arachidonate 12-lipoxygenase, 12R-type (ALOX12B); EC 1.13.11.-; in Endoplasmic Reticulum Membrane
36. 12(R)-HPETE => 12(R)-HETE; spontaneous; in Endoplasmic Reticulum
37. Oxygen + Arachidonic acid => Water + 11,12-Epoxyeicosatrienoic acid; enzyme: Cytochrome P450 2B6 (CYP2B6); EC 1.14.13.-; in Endoplasmic Reticulum Membrane
38. 11,12-Epoxyeicosatrienoic acid + Water => 11,12-DiHETrE; enzyme: Epoxide hydratase 2 (EPHX2); in Cytoplasm
39. Oxygen + Arachidonic acid => Water + 16(R)-HETE; enzyme: Cytochrome P450 2C8 (CYP2C8); EC 1.14.14.1; in Endoplasmic Reticulum Membrane
40. Oxygen + Arachidonic acid => Water + 14,15-Epoxy-5,8,11-eicosatrienoic acid; enzyme: Cytochrome P450 2B6 (CYP2B6); EC 1.14.13.-; in Endoplasmic Reticulum Membrane
41. 14,15-Epoxy-5,8,11-eicosatrienoic acid + Water => 14,15-DiHETrE; enzyme: Epoxide hydratase 2 (EPHX2); in Cytoplasm
42. 2 Oxygen + Arachidonic acid => Prostaglandin G2; enzyme: Prostaglandin G/H synthase 2 (PTGS2), Prostaglandin G/H synthase 1 (PTGS1); EC 1.14.99.1; in Endoplasmic Reticulum Membrane
43. Prostaglandin G2 => Water + Prostaglandin H2; enzyme: Prostaglandin G/H synthase 2 (PTGS2), Prostaglandin G/H synthase 1 (PTGS1); EC 1.14.99.1; in Endoplasmic Reticulum Membrane
44. Prostaglandin H2 => Thromboxane A2; enzyme: Thromboxane-A synthase (TBXAS1); EC 5.3.99.5; in Endoplasmic Reticulum Membrane
45. Thromboxane A2 => Thromboxane B2; spontaneous; in Endoplasmic Reticulum
46. Thromboxane B2 => 11-Dehydro-thromboxane B2; spontaneous; in Endoplasmic Reticulum
47. Prostaglandin H2 => Prostaglandin I2; enzyme: Prostacyclin synthase (PTGIS); EC 5.3.99.4; in Endoplasmic Reticulum Membrane
48. Prostaglandin I2 => 6-Keto-prostaglandin F1a; spontaneous; in Endoplasmic Reticulum
49. 6-Keto-prostaglandin F1a => 6-Ketoprostaglandin E1; spontaneous; in Endoplasmic Reticulum
50. Prostaglandin H2 => Prostaglandin E2; enzyme: Prostaglandin E synthase (PTGES); EC 5.3.99.3; in Endoplasmic Reticulum Membrane
51. Prostaglandin E2 + NADPH => Prostaglandin F2a + NADP; enzyme: Carbonyl reductase [NADPH] 1 (CBR1); in Cytoplasm
52. Prostaglandin E2 => Prostaglandin A2; spontaneous; in Endoplasmic Reticulum
53. Prostaglandin A2 => Prostaglandin-c2; spontaneous; in Endoplasmic Reticulum
54. Prostaglandin-c2 => Prostaglandin B2; spontaneous; in Endoplasmic Reticulum
55. Prostaglandin H2 => Prostaglandin D2; enzyme: Prostaglandin-H2 D-isomerase (PTGDS); EC 5.3.99.2; in Cytoplasm
56. Prostaglandin D2 => Prostaglandin J2; spontaneous; in Endoplasmic Reticulum
57. Prostaglandin J2 => δ-12-Prostaglandin J2; spontaneous; in Endoplasmic Reticulum
58. δ-12-Prostaglandin J2 => 15-Deoxy-d-12,14-PGJ2; spontaneous; in Endoplasmic Reticulum
59. Prostaglandin D2 + NADPH => 11-Epi-PGF2a + NADP; enzyme: Aldo-keto reductase family 1 member C3 (AKR1C3); in Cytoplasm
60. Prostaglandin H2 => Prostaglandin F2a; enzyme: Prostamide/prostaglandin F synthase (PRXL2B); EC 1.11.1.20; in Cytoplasm

Regulation
Inhibition (-): Nabumetone inhibition of Prostaglandin G/H synthase 1; Nabumetone [Endoplasmic Reticulum]; Prostaglandin G/H synthase 1 (PTGS1) [Endoplasmic Reticulum]
Inhibition (-): Prostaglandin G/H synthase 2 (PTGS2) [Endoplasmic Reticulum]; Nabumetone inhibition of Prostaglandin G/H synthase 2; Nabumetone [Endoplasmic Reticulum]

Linked pathways
Nabumetone inhibition of Prostaglandin G/H synthase 1; Nabumetone inhibition of Prostaglandin G/H synthase 2

Proteins
Cytochrome P450 4A11 (CYP4A11, Q02928); Aldo-keto reductase family 1 member C3 (AKR1C3, P42330); Leukotriene C4 synthase (LTC4S, Q16873); Glutathione peroxidase 1 (GPX1, P07203); Cytochrome P450 2U1 (CYP2U1, Q7Z449); Cytochrome P450 2E1 (CYP2E1, P05181); Cytochrome P450 2B6 (CYP2B6, P20813); Cytochrome P450 4F8 (CYP4F8, P98187); Cytochrome P450 2J2 (CYP2J2, P51589); Cytochrome P450 2C8 (CYP2C8, P10632); Prostaglandin-H2 D-isomerase (PTGDS, P41222); Thromboxane-A synthase (TBXAS1, P24557); Prostaglandin E synthase (PTGES, O14684); Carbonyl reductase [NADPH] 1 (CBR1, P16152); Cytosolic phospholipase A2 beta (PLA2G4B, P0C869); Prostacyclin synthase (PTGIS, Q16647); Bifunctional epoxide hydrolase 2 (EPHX2, P34913); Gamma-glutamyltranspeptidase 1 (GGT1, P19440); Leukotriene-B(4) omega-hydroxylase 2 (CYP4F3, Q08477); Leukotriene-B(4) omega-hydroxylase 1 (CYP4F2, P78329); Leukotriene A-4 hydrolase (LTA4H, P09960); Prostamide/prostaglandin F synthase (PRXL2B, Q8TBF2); Arachidonate 15-lipoxygenase (ALOX15, P16050); Arachidonate 12-lipoxygenase, 12S-type (ALOX12, P18054); Arachidonate 15-lipoxygenase B (ALOX15B, O15296); Prostaglandin G/H synthase 1 (PTGS1, P23219); Prostaglandin G/H synthase 2 (PTGS2, P35354); Arachidonate 5-lipoxygenase (ALOX5, P09917); Arachidonate 12-lipoxygenase, 12R-type (ALOX12B, O75342)

Metabolites
11,12,15-THETA; 11,12-DiHETrE; 11,12-Epoxyeicosatrienoic acid; 11,14,15-THETA; 11-Dehydro-thromboxane B2; 11-Epi-PGF2a; 11H-14,15-EETA; 12(R)-HETE; 12(R)-HPETE; 12(S)-HETE; 12(S)-HPETE; 12-KETE; 12-Keto-leukotriene B4; 14,15-DiHETrE; 14,15-Epoxy-5,8,11-eicosatrienoic acid; 15(S)-HETE; 15(S)-HPETE; 15-Deoxy-d-12,14-PGJ2; 15H-11,12-EETA; 16(R)-HETE; 19(S)-HETE; 2,3-Dinor-8iso prostaglandin F1α; 2,3-Dinor-8iso prostaglandin F2α; 20-Carboxy-leukotriene B4; 20-Hydroxy-leukotriene B4; 20-Hydroxyeicosatetraenoic acid; 5,6-DHET; 5,6-Epoxy-8,11,14-eicosatrienoic acid; 5,6-Epoxytetraene; 5-HETE; 5-HPETE; 5-KETE; 6-Keto-prostaglandin F1a; 6-Ketoprostaglandin E1; 8(S)-HPETE; 8,9-DiHETrE; 8,9-Epoxyeicosatrienoic acid; 8-HETE; 8-Isoprostane; Arachidonic acid; Glutathione; L-Glutamic acid; Leukotriene A4; Leukotriene B4; Leukotriene C4; Leukotriene D4; LysoPC(14:0/0:0); NADP; NADPH; Nabumetone; Oxidized glutathione; Oxygen; PC(14:0/20:4(5Z,8Z,11Z,14Z)); Prostaglandin A2; Prostaglandin B2; Prostaglandin D2; Prostaglandin E2; Prostaglandin F2a; Prostaglandin G2; Prostaglandin H2; Prostaglandin I2; Prostaglandin J2; Prostaglandin-c2; Thromboxane A2; Thromboxane B2; Water; δ-12-Prostaglandin J2

References
PMID 8356999, PMID 18651608, PMID 6127380, PMID 8851458, PMID 15456329, PMID 9855175, PMID 23584048, PMID 24659525, PMID 2512924, PMID 1907252, PMID 1734857, PMID 8181472, PMID 8473346, PMID 1380156, PMID 10492403, PMID 10860554, PMID 10833273, PMID 3654641, PMID 2821541, PMID 7628486, PMID 8052639, PMID 7937884

Pathway: Nabumetone Action Pathway (SMP0000114, PW000263)